MNXR160267: Phosphatidate phosphatase(18:2(9Z,12Z)/18:1(9Z))

Reaction: 1,2-Diacyl-sn-glycerol(18:2(9Z,12Z)/18:1(9Z)) + phosphate = 1-9,12-octadecadienoyl-2-9-octadecenoyl-sn-glycerol-3-phosphate + H2O
Not balanced or not checked.
Compounds:
- 1,2-Diacyl-sn-glycerol(18:2(9Z,12Z)/18:1(9Z)) (MNXM1091555; biggM:12dgr182n61819Z)
- phosphate (MNXM9; chebi:43474), HO4P, charge -2, SMILES [H]OP(=O)([O-])[O-]
- 1-9,12-octadecadienoyl-2-9-octadecenoyl-sn-glycerol-3-phosphate (MNXM1093565; biggM:pa182n61819Z)
- H2O (WATER; mnx:WATER), H2O, charge 0, SMILES [H]O[H]

The same reaction in each source database:
- BiGG PAPA_LNA_OLE_c (Phosphatidate phosphatase(18:2(9Z,12Z)/18:1(9Z))): Phosphate + 1,2-Diacyl-sn-glycerol(18:2(9Z,12Z)/18:1(9Z)) = H2O H2O + 1-9,12-octadecadienoyl-2-9-octadecenoyl-sn-glycerol-3-phosphate
